Zhuang2011 - Ecoli FBA with membrane economics (BioModels MODEL1105030000): Tyrosine Tryptophan and Phenylalanine Metabolism
Organism: Escherichia coli
22 reactions and 24 genes.

reaction | equation | compartment | EC | gene rule | PMID
DDPA: 3 deoxy D arabino heptulosonate 7 phosphate synthetase | D-Erythrose-4-phosphate + H2O + Phosphoenolpyruvate => 2-Dehydro-3-deoxy-D-arabino-heptonate-7-phosphate + Phosphate | cytoplasm | 2.5.1.54 | aroF or aroG or aroH | -
DHQS: 3 dehydroquinate synthase | 2-Dehydro-3-deoxy-D-arabino-heptonate-7-phosphate => 3-Dehydroquinate + Phosphate | cytoplasm | 4.2.3.4 | aroB | -
DHQTi: 3 dehydroquinate dehydratase irreversible | 3-Dehydroquinate => 3-Dehydroshikimate + H2O | cytoplasm | 4.2.1.10 | aroD | -
SHK3Dr: shikimate dehydrogenase | 3-Dehydroshikimate + H + Nicotinamide-adenine-dinucleotide-phosphate--reduced <=> Nicotinamide-adenine-dinucleotide-phosphate + Shikimate | cytoplasm | 1.1.1.25, 1.1.1.282 | ydiB or aroE | -
SHKK: shikimate kinase | ATP + Shikimate => ADP + H + Shikimate-5-phosphate | cytoplasm | 2.7.1.71 | aroK or aroL | -
PSCVT: 3 phosphoshikimate 1 carboxyvinyltransferase | Phosphoenolpyruvate + Shikimate-5-phosphate <=> 5-O-1-Carboxyvinyl-3-phosphoshikimate + Phosphate | cytoplasm | 2.5.1.19 | aroA | -
CHORS: chorismate synthase | 5-O-1-Carboxyvinyl-3-phosphoshikimate => chorismate + Phosphate | cytoplasm | 4.2.3.5 | aroC | -
ANS: anthranilate synthase | chorismate + L-Glutamine => Anthranilate + L-Glutamate + H + Pyruvate | cytoplasm | 4.1.3.27 | trpD and trpE | -
ACANTHAT: acetyl CoAanthranilate acetyltransferase | Acetyl-CoA + Anthranilate => N-Acetylanthranilate + Coenzyme-A | cytoplasm | - | nhoA | -
ANPRT: anthranilate phosphoribosyltransferase | Anthranilate + 5-Phospho-alpha-D-ribose-1-diphosphate => Diphosphate + N-5-Phospho-D-ribosyl-anthranilate | cytoplasm | 2.4.2.18 | trpD | -
PRAIi: phosphoribosylanthranilate isomerase irreversible | N-5-Phospho-D-ribosyl-anthranilate => 1-2-Carboxyphenylamino-1-deoxy-D-ribulose-5-phosphate | cytoplasm | 5.3.1.24 | trpC | -
IGPS: indole 3 glycerol phosphate synthase | 1-2-Carboxyphenylamino-1-deoxy-D-ribulose-5-phosphate + H => C--3-Indolyl-glycerol-3-phosphate + CO2 + H2O | cytoplasm | 4.1.1.48 | trpC | -
TRPS1: tryptophan synthase indoleglycerol phosphate | C--3-Indolyl-glycerol-3-phosphate + L-Serine => Glyceraldehyde-3-phosphate + H2O + L-Tryptophan | cytoplasm | 4.2.1.20 | trpA and trpB | -
TRPAS2: Tryptophanase L tryptophan | H2O + L-Tryptophan <=> Indole + Ammonium + Pyruvate | cytoplasm | 4.1.99.1 | tnaA | -
TRPS2: tryptophan synthase indole | Indole + L-Serine => H2O + L-Tryptophan | cytoplasm | 4.2.1.122, 4.2.1.20 | trpA and trpB | -
TRPS3: tryptophan synthase indoleglycerol phosphate | C--3-Indolyl-glycerol-3-phosphate => Glyceraldehyde-3-phosphate + Indole | cytoplasm | 4.1.2.8, 4.2.1.20 | trpA and trpB | -
PHETA1: phenylalanine transaminase | 2-Oxoglutarate + L-Phenylalanine <=> L-Glutamate + Phenylpyruvate | cytoplasm | 2.6.1.1, 2.6.1.5, 2.6.1.57 | ilvE or aspC or tyrB | -
TYRTA: tyrosine transaminase | 2-Oxoglutarate + L-Tyrosine <=> 3-4-Hydroxyphenyl-pyruvate + L-Glutamate | cytoplasm | 2.6.1.1, 2.6.1.5, 2.6.1.57 | tyrB or aspC | -
CHORM: chorismate mutase | chorismate => Prephenate | cytoplasm | 5.4.99.5 | pheA or tyrA | -
PPND: prephenate dehydrogenase | Nicotinamide-adenine-dinucleotide + Prephenate => 3-4-Hydroxyphenyl-pyruvate + CO2 + Nicotinamide-adenine-dinucleotide--reduced | cytoplasm | 1.3.1.12 | tyrA | -
PPNDH: prephenate dehydratase | H + Prephenate => CO2 + H2O + Phenylpyruvate | cytoplasm | 4.2.1.51, 4.2.1.91 | pheA | -
TYRPpp: phospho L tyrosine phosphatase periplasmic | H2O + Phosphotyrosine => Phosphate + L-Tyrosine | periplasm | - | aphA | -

Genes: nhoA, trpD, trpE, pheA, tyrA, aroC, aroF, aroG, aroH, aroB, aroD, trpC, ilvE, aspC, tyrB, aroA, ydiB, aroE, aroK, aroL, tnaA, trpA, trpB, aphA